The CD40-ATP-P2X7pathway links cellular responses in Müller cells with the induction of inflammatory responses in bystander microglia/macrophages in DR
CD40, a Novel Inducer of Purinergic Signaling: Implications to the Pathogenesis of Experimental Diabetic Retinopathy. Carlos S. Subauste. Vision (Basel). 2017 Sep;1(3):20. PMC6835793, F1

The CD40-ATP-P2X7pathway links cellular responses in Müller cells with the induction of inflammatory responses in bystander microglia/macrophages in DR. Blood levels of CD154 and expression of CD40 on Müller cells are increased in diabetes. CD40 ligation in Müller cells causes CCL2 upregulation and secretion of extracellular ATP. In turn, ATP binds P2X7 expressed in microglia/macrophages leading to upregulation of TNF-α and IL-1β as well as ICAM-1 and NOS2, pro-inflammatory molecules that can be induced by these inflammatory cytokines.

Text mining of the figure suggests these Homo sapiens genes: CD40, IL1B, CCL2, NOS2, ICAM1
